MNXR164272: reaction in the MetaNetX namespace

Reaction: a reduced flavin (MNXM728238) + 2 cob(II)alamin-[corrinoid adenosyltranferase] (MNXM743829) = an oxidized flavin (MNXM729100) + 2 cob(I)alamin-[cyanocobalamin reductase CblC] (MNXM743850)
Not balanced or not checked.

The same reaction in each source database:
- MetaCyc RXN-19334: 2 cob(II)alamin-[corrinoid adenosyltranferase] + a [reduced flavoprotein] => 2 cob(I)alamin-[corrinoid adenosyltranferase] + an [oxidized flavoprotein] + 2 H+
- MetaCyc RXN-19371: 2 cob(I)alamin-[cyanocobalamin reductase CblC] + an [oxidized flavoprotein] + 2 H+ => 2 cob(II)alamin-[cyanocobalamin reductase CblC] + a [reduced flavoprotein]
